spore coat protein SA
KEGG ortholog K06338
Symbol: cotSA

Functional classification
  KEGG Orthology (KO) > Not Included in Pathway or Brite > Unclassified: signaling and cellular processes > Cell growth

Genes in model organisms
  Bacillus subtilis subsp. subtilis 168: cotSA

References
  Takamatsu H et al. Assembly of the CotSA coat protein into spores requires CotS in Bacillus subtilis. FEMS Microbiol Lett 174:201-6 (1999) doi:10.1111/j.1574-6968.1999.tb13569.x
